Organism: Homo sapiens

Regulation collected from pathway and interaction resources:
1. BIRC2 (Baculoviral IAP repeat-containing protein 2) activates [this gene product] [SPIKE; PMID 16497931, 21872579]
2. Signalling regulators without a cited paper, each activates [this gene product]: IRAK1, MAP3K1, MAP3K2, MAP3K3, MAP3K4, MAP3K5, MAP3K6, MAP3K7, PRKCI, PRKCZ, SQSTM1, TAB1, TAB2, TRAF6 [Wang]
3. FOXP3 (Forkhead box protein P3) regulates transcription of [this gene product] [HTRIdb; PMID 20554955]
4. Binding partners, no direction known: IKBKB [Macrophage, Wang; PMID 15218526, 15371334, 16497931, 16970925, 17072322]; IKBKG [Macrophage, Wang; PMID 15218148, 15218526, 15371334, 16497931, 16970925, 17072322]; PPFIA1 [HPRD, SPIKE; PMID 12923177, 16713569]; RAB6A [HPRD, Lit-BM-17; PMID 11929610]; RAB6B [HPRD, SPIKE; PMID 11929610, 16189514]; YWHAG [DOMINO, HINT, HPRD, IntAct, SPIKE; PMID 15324660, 17353931, 33961781, 35271311, 17145710]

Intercellular roles and location: intracellular

Target: ERC1
Identifier: Q8IUD2
Protein name: ELKS/Rab6-interacting/CAST family member 1